Regulated entity: Class I MHC
Type: complex
Organism: Homo sapiens
Identifier: SIGNOR-C425
Members: B2M, HLA1

Curated causal relations that act on it:
- B2M (Beta-2-microglobulin) is a component of Class I MHC (complex).
  Evidence (PMID 28367149; in vitro): One Ig domain is present in each chain of MHC class II, while the second Ig-type domain of MHC class I is provided by non-covalent association of the invariant light chain beta-2 microglobulin (beta2m) with the HC. The MHC class I HC folds and assembles with beta2m in the lumen of the endoplasmic reticulum (ER)
- HLA1 (protein family: HLA-B, HLA-A, HLA-C, HLA-E, HLA-G, HLA-F) is a component of Class I MHC (complex).
  Evidence (PMID 28367149; in vitro): One Ig domain is present in each chain of MHC class II, while the second Ig-type domain of MHC class I is provided by non-covalent association of the invariant light chain beta-2 microglobulin (beta2m) with the HC. The MHC class I HC folds and assembles with beta2m in the lumen of the endoplasmic reticulum (ER)